Reaction: 2 a reduced ferredoxin [iron-sulfur] cluster (MNXM169) + 2 H(+) (MNXM1) + a stearoyl-[acp] (MNXM6439) + O2 (MNXM735438) = 2 an oxidized ferredoxin [iron-sulfur] cluster (MNXM178) + O-(S-(9Z)-octadecenoylpantetheine-4'-phosphoryl)-L-serine residue (MNXM728702) + 2 H2O (WATER)
Mass and charge balanced.
Compounds:
- a reduced ferredoxin [iron-sulfur] cluster (MNXM169; metacycM:Reduced-ferredoxins), Fe2S2*8, charge 1, SMILES [*][*][Fe+2]1([*][*])[S-2][Fe+3]([*][*])([*][*])[S-2]1
- H(+) (MNXM1; mnx:PROTON), H, charge 1, SMILES [H+]
- a stearoyl-[acp] (MNXM6439; metacycM:Stearoyl-ACPs), C32H59N3O9PS*2, charge -1, SMILES [*]N[C@@H](COP(=O)([O-])OCC(C)(C)[C@@H](O)C(=O)NCCC(=O)NCCSC(=O)CCCCCCCCCCCCCCCCC)C([*])=O
- O2 (MNXM735438; chebi:15379), O2, charge 0, SMILES O=O
- an oxidized ferredoxin [iron-sulfur] cluster (MNXM178; metacycM:Oxidized-ferredoxins), Fe2S2*8, charge 2, SMILES [*][*][Fe+3]1([*][*])[S-2][Fe+3]([*][*])([*][*])[S-2]1
- O-(S-(9Z)-octadecenoylpantetheine-4'-phosphoryl)-L-serine residue (MNXM728702; chebi:78783), C32H57N3O9PS*2, charge -1, SMILES [*]N[C@@H](COP(=O)([O-])OCC(C)(C)[C@@H](O)C(=O)NCCC(=O)NCCSC(=O)CCCCCCC/C=C\CCCCCCCC)C([*])=O
- H2O (WATER; mnx:WATER), H2O, charge 0, SMILES [H]O[H]

The same reaction in each source database:
- MetaCyc: a stearoyl-[acp] + 2 a reduced ferredoxin [iron-sulfur] cluster + dioxygen + 2 H+ => an oleoyl-[acp] + 2 an oxidized ferredoxin [iron-sulfur] cluster + 2 H2O

Names: stearoyl-[acyl-carrier-protein] 9-desaturase
EC numbers: 1.14.19.2 (stearoyl-[acyl-carrier-protein] 9-desaturase)
Source identifiers: MetaCyc RXN-7903
MetaNetX MNXR148127
